Type: synthetic organic

Targets:
- 5-HT3A [HTR3A] (antagonist; pKi 7.9; human; PMID 11489465)
- 5-HT3AB [HTR3A|HTR3B] (antagonist; pKi 7.7; human; PMID 11489465)

Ligand: (R)-zacopride